Curated chemical-gene interactions, Comparative Toxicogenomics Database
Organism: Oryctolagus cuniculus

Interactions in context:
- DHRS11 protein results in increased reduction of the compound (PMID 30926317)

Compound: 3-oxocholan-24-oic acid (MeSH C046230)
